Enzyme N6-(S-propyldihydrolipoyl)lysine
KEGG compound C21018
Also called: S-Propyldihydrolipoamide-E

Properties:
  Formula: C11H20NO2S2R

Reactions:
  2-(alpha-Hydroxypropyl)thiamine diphosphate + Enzyme N6-(lipoyl)lysine <=> Enzyme N6-(S-propyldihydrolipoyl)lysine + Thiamin diphosphate (R10997, EC 1.2.4.4)
  Propanoyl-CoA + Enzyme N6-(dihydrolipoyl)lysine <=> CoA + Enzyme N6-(S-propyldihydrolipoyl)lysine (R10998, EC 2.3.1.168)

Pathways:
  Propanoate metabolism (map00640)
  Metabolic pathways (map01100)

Cross-references:
  PubChem: 254741472
